cycloadiphenine
Homo sapiens, Comparative Toxicogenomics Database, MeSH C007183

Cycloadiphenine results in increased activity of protein:
- TRPV3 (PMID 29658714)

Interactions in context:
- TRPV3 protein results in increased susceptibility to cycloadiphenine (PMID 29658714)

Effects on cell and tissue processes:
- [TRPV3 protein results in increased susceptibility to cycloadiphenine] which results in increased positive regulation of calcium ion import across plasma membrane, in Bronchi, Epithelial Cells, Cell Line (PMID 29658714)
